Reaction: PMF (MNXM01) [side 1] + Alanyl-Arginyl-Glycine (MNXM744599) [side 1] = PMF (MNXM01) [side 2] + Alanyl-Arginyl-Glycine (MNXM744599) [side 2]
Mass and charge balanced. Transport between compartments.
Compounds:
- PMF (MNXM01; mnx:PMF), H, charge 1, SMILES [H+]
- Alanyl-Arginyl-Glycine (MNXM744599; biggM:alaarggly), C11H23N6O4, charge 1, SMILES CC([NH3+])C(=O)NC(CCCNC(N)=[NH2+])C(=O)NCC(=O)[O-]

The same reaction in each source database:
- BiGG: H+ [cytosol] + Alanyl-Arginyl-Glycine [cytosol] = H+ [extracellular] + Alanyl-Arginyl-Glycine [extracellular]
- VMH: h [extracellular] + Alanyl-Arginyl-Glycine [extracellular] => h [cytosol] + Alanyl-Arginyl-Glycine [cytosol]

Names: Transport of AlaArgGly, Extracellular

Source identifiers: BiGG ALAARGGLYt, VMH ALAARGGLYt
MetaNetX MNXR154525
